EC 3.1.1.114: methyl acetate hydrolase (BRENDA)
MetaCyc pathways: propane degradation I

Protein in Gordonia sp. TY-5: acmB (A1IHE7) [Kotani 2007]
Natural substrates and products in Gordonia sp. TY-5: methyl acetate + H2O -> methanol + acetate [Kotani 2007]
Function in Gordonia sp. TY-5: physiological function (gene products of the the AcmAB cluster play an important role in the metabolism of acetone derived from propane oxidation. The AcmA and AcmB genes encode a Baeyer-Villiger monooxygenase (BVMO) and esterase, respectively) [Kotani 2007]
Subunits in Gordonia sp. TY-5: x * 43454, calculated from sequence [Kotani 2007]
Cloning in Gordonia sp. TY-5: expression in Escherichia coli [Kotani 2007]
Names used in Gordonia sp. TY-5: AcmB [Kotani 2007]

References:
[Kotani 2007] Kotani, T.; Yurimoto, H.; Kato, N.; Sakai, Y. Novel acetone metabolism in a propane-utilizing bacterium, Gordonia sp. strain TY-5 (2007), J. Bacteriol., 189, 886-893 .